Pathway figure: Understanding of Immune Escape Mechanisms and Advances in Cancer Immunotherapy
Paper: Understanding of Immune Escape Mechanisms and Advances in Cancer Immunotherapy. Nasrin Aktar, et al. J Oncol. 2022;2022:8901326. PMC8989557, F1
Text mining of the figure suggests these Homo sapiens genes: CD4, CD40, CD28, FAS
Text mining of the figure suggests these Mus musculus genes: Cd4, Cd40, Cd28, Fas, Fasl

Caption: Mechanism of T cells in immunomodulation in cancer therapy. (a) T cells activate the first signal: CD4+ T cells bind to MHC-I signal carrying tumor antigen, and CD8+ T cells bind to MHC-I signal carrying tumor antigen; T cells activate the second signal: CD28 molecule binds to B7 on the surface of antigen-presenting cells. (b) CD4+ T cells, as helper T cells, enhance the antitumor effect mainly by stimulating the activation of CD8+ T cells; as cytotoxic cells, CD8+ T cells kill tumor cells mainly through Fas/FasL pathway and granule exocytosis pathway.
